IAARh123
KEGG compound C11599
Also called: [125I]Iodoaryl azido-rhodamine 123

## Properties
  Formula: C28H19IN5O5
  Exact mass: 630.0432
  Mol weight: 632.3854

## Cross-references
  PubChem: 13764
  ChEBI: 5845
  NIKKAJI: J2.775.233K
